MNXR152482: UDP-glucose:isoflavone 7-O-beta-D-glucosyltransferase

Reaction: UDP (MNXM1102128) + daidzein 7-O-beta-D-glucoside (MNXM1108151) = daidzein (MNXM1227) + UDP-alpha-D-glucose (MNXM1364019)
Mass and charge balanced.
Compounds:
- UDP (MNXM1102128; chebi:58223), C9H11N2O12P2, charge -3, SMILES O=C1C=CN([C@@H]2O[C@H](COP(=O)([O-])OP(=O)([O-])[O-])[C@@H](O)[C@H]2O)C(=O)N1
- daidzein 7-O-beta-D-glucoside (MNXM1108151; chebi:42202), C21H20O9, charge 0, SMILES O=C1C(C2=CC=C(O)C=C2)=COC2=CC(O[C@@H]3O[C@H](CO)[C@@H](O)[C@H](O)[C@H]3O)=CC=C12
- daidzein (MNXM1227; chebi:77764), C15H9O4, charge -1, SMILES O=C1C(C2=CC=C(O)C=C2)=COC2=C1C=CC([O-])=C2
- UDP-alpha-D-glucose (MNXM1364019; chebi:58885), C15H22N2O17P2, charge -2, SMILES O=C1C=CN([C@@H]2O[C@H](COP(=O)([O-])OP(=O)([O-])O[C@H]3O[C@H](CO)[C@@H](O)[C@H](O)[C@H]3O)[C@@H](O)[C@H]2O)C(=O)N1
EC numbers: 2.4.1.170 (isoflavone 7-O-glucosyltransferase)

The same reaction in each source database:
- KEGG R07720 (UDP-glucose:isoflavone 7-O-beta-D-glucosyltransferase): Daidzein + UDP-glucose <=> Daidzin + UDP
- MetaCyc RXN-3584: UDP-alpha-D-glucose + daidzein => H+ + daidzin + UDP
- Rhea 56048: daidzein + UDP-alpha-D-glucose = daidzein 7-O-beta-D-glucoside + UDP
- ModelSEED rxn07534 (UDP-glucose:isoflavone 7-O-beta-D-glucosyltransferase; R07720): UDP-glucose + H+ + Daidzein = UDP + Daidzin
- ModelSEED rxn23863 (RXN-3584.c): H+ + Daidzein + UDP-GLUCOSE = UDP + Daidzin
